Protein: Gabbr2 (gamma-aminobutyric acid type B receptor subunit 2)
Organism: Mus musculus
Source: PhosphoSitePlus regulatory sites
Protein type: GPCR, family 3; Membrane protein, integral; Membrane protein, multi-pass; Receptor, GPCR
UniProt: Q80T41

Modified sites with a known effect (2):
- S783 phosphorylation: VTSVNQAsTSRLEGL | domain GBR2_CC | function: protein degradation; receptor recycling, induced; intracellular localization; receptor internalization, inhibited | process: signaling pathway regulation; endocytosis, inhibited | PMID 24094109; 32083308; 32111696; 33432190; 36311027
- S892 phosphorylation: EHIQRRLsLQLPILH | function: receptor desensitization, inhibited; molecular association, regulation; protein conformation; phosphorylation | protein binding: KCTD12 (induced) | note: Binding of KCTD12 to GABBR2 increases S892 phosphorylation. | PMID 25065880
